Organism: Homo sapiens
Source: DisGeNet, disease

Members (3):
1. CTNND2, SEMA5A, TERT

Category: Cri-du-Chat Syndrome